Organism: Rhizobium tropici

Sub-pathway: isocitrate from oxaloacetate
Step 1 of 2: Citrate synthase, chromosomal, gene ccsA, UniProt P51037, EC 2.3.3.16
  oxaloacetate + acetyl-CoA + H2O = citrate + CoA + H(+) [RHEA:16845]
Step 1 of 2: Citrate synthase, plasmid, gene pcsA, UniProt P51038, EC 2.3.3.16
  oxaloacetate + acetyl-CoA + H2O = citrate + CoA + H(+) [RHEA:16845]
  Function: The exact function of the plasmid-encoded citrate synthase is not clear, it could help nodulation by allowing the bacteria to use citrate as a chelator of iron and calcium.

Pathway: tricarboxylic acid cycle (carbohydrate metabolism) in Rhizobium tropici.
